Curated chemical-gene interactions, Comparative Toxicogenomics Database (part 2 of 4)
Organism: Homo sapiens

- the compound inhibits the reaction [IL1B protein results in increased phosphorylation of MAPK9 protein] (PMID 16385087)
- the compound inhibits the reaction [IL1B protein results in increased phosphorylation of RELA protein] (PMID 16385087)
- the compound inhibits the reaction [IL1B protein results in increased secretion of IL6 protein] (PMID 16385087)
- [the compound co-treated with INS protein] results in decreased expression of INSR mRNA (PMID 21664031)
- the compound inhibits the reaction [[Glucose affects the susceptibility to INS protein] which affects the uptake of Glucose] (PMID 30914352)
- the compound inhibits the reaction [INS protein results in decreased expression of IRS1 protein] (PMID 30914352)
- the compound inhibits the reaction [INS protein results in decreased expression of IRS2 protein] (PMID 36764371)
- the compound inhibits the reaction [INS protein results in decreased expression of MFN2 protein] (PMID 36764371)
- the compound inhibits the reaction [INS protein results in decreased expression of SLC2A2 protein] (PMID 36764371)
- the compound inhibits the reaction [INS protein results in decreased expression of SLC2A4 protein] (PMID 30914352)
- the compound inhibits the reaction [INS protein results in decreased phosphorylation of IRS1 protein] (PMID 30928401)
- the compound inhibits the reaction [INS protein results in decreased uptake of 2-(N-(7-nitrobenz-2-oxa-1,3-diazol-4-yl)amino)-2-deoxyglucose] (PMID 36764371)
- the compound inhibits the reaction [INS protein results in increased expression of IRS1 protein] (PMID 36764371)
- the compound inhibits the reaction [INS protein results in increased expression of ITPR1 protein] (PMID 36764371)
- the compound inhibits the reaction [INS protein results in increased expression of MAPK8 protein] (PMID 36764371)
- the compound inhibits the reaction [INS protein results in increased expression of PPARG protein] (PMID 36764371)
- the compound inhibits the reaction [INS protein results in increased expression of PRKCB protein] (PMID 36764371)
- the compound inhibits the reaction [INS protein results in increased expression of PTPN1 protein] (PMID 30928401)
- the compound inhibits the reaction [INS protein results in increased expression of SCD protein] (PMID 36764371)
- the compound inhibits the reaction [INS protein results in increased expression of SREBF1 protein] (PMID 36764371)
- the compound inhibits the reaction [INS protein results in increased expression of XBP1 protein] (PMID 36764371)
- the compound promotes the reaction [Glucose results in increased secretion of INS protein] (PMID 15531508)
- the compound results in decreased expression of and results in decreased secretion of INS protein (PMID 18082302)
- the compound results in increased expression of and results in increased secretion of INS protein (PMID 15531508)
- [Paclitaxel co-treated with the compound] results in decreased expression of IRF3 mRNA (PMID 29309887)
- [Paclitaxel co-treated with the compound] results in increased expression of IRF5 mRNA (PMID 29309887)
- [Paclitaxel co-treated with the compound] results in increased expression of IRF7 mRNA (PMID 29309887)
- the compound affects the reaction [Testosterone results in decreased expression of IRS1] (PMID 19328476)
- the compound inhibits the reaction [Oleic Acid results in decreased expression of IRS2 protein] (PMID 36592823)
- the compound inhibits the reaction [Tetradecanoylphorbol Acetate affects the localization of JUN protein] (PMID 20590612)
- [Paclitaxel co-treated with the compound] results in decreased expression of KRAS mRNA (PMID 29309887)
- the compound inhibits the reaction [Doxorubicin results in increased secretion of LDHA protein] (PMID 38364893)
- the compound inhibits the reaction [Tetradecanoylphorbol Acetate results in increased expression of LDLR protein] (PMID 29499335)
- [Paclitaxel co-treated with the compound] results in increased expression of LINGO3 mRNA (PMID 29309887)
- Chloroquine promotes the reaction [[Simvastatin co-treated with the compound] results in increased expression of MAP1LC3B protein modified form] (PMID 25412314)
- [Simvastatin co-treated with the compound] results in increased expression of MAP1LC3B protein modified form (PMID 25412314)
- [Paclitaxel co-treated with the compound] results in decreased expression of MAP2K3 mRNA (PMID 29309887)
- [Paclitaxel co-treated with the compound] results in decreased expression of MAP3K2 mRNA (PMID 29309887)
- [Paclitaxel co-treated with the compound] results in decreased expression of MAP3K7 mRNA (PMID 29309887)
- the compound inhibits the reaction [Tetradecanoylphorbol Acetate results in increased phosphorylation of MAPK1 protein] (PMID 20590612)
- [Paclitaxel co-treated with the compound] results in decreased expression of MAPK14 mRNA (PMID 29309887)
- the compound inhibits the reaction [Tetradecanoylphorbol Acetate results in increased phosphorylation of MAPK3 protein] (PMID 20590612)
- the compound inhibits the reaction [Aluminum Hydroxide results in increased expression of MAPT protein] (PMID 39275926)
- benzyloxycarbonylleucyl-leucyl-leucine aldehyde inhibits the reaction [the compound results in decreased expression of MCL1 protein] (PMID 38479708)
- [the compound co-treated with NVP-BKM120] results in decreased expression of MCL1 protein (PMID 38479708)
- the compound inhibits the reaction [Oxygen deficiency results in decreased expression of MIR19A mRNA] (PMID 33476677)
- [the compound co-treated with NVP-BKM120] results in decreased expression of MMP2 protein (PMID 38479708)
- the compound inhibits the reaction [Tetradecanoylphorbol Acetate results in increased expression of MMP2 protein] (PMID 20590612)
- [the compound co-treated with NVP-BKM120] results in decreased expression of MMP9 protein (PMID 38479708)
- the compound inhibits the reaction [Tetradecanoylphorbol Acetate results in increased activity of MMP9 protein] (PMID 20590612)
- the compound inhibits the reaction [Tetradecanoylphorbol Acetate results in increased expression of MMP9 mRNA] (PMID 20590612)
- the compound inhibits the reaction [Tetradecanoylphorbol Acetate results in increased expression of MMP9 protein] (PMID 20590612)
- [the compound co-treated with Pioglitazone] results in decreased expression of MTOR mRNA (PMID 32589349)
- the compound results in decreased phosphorylation of and results in increased expression of MTOR protein (PMID 23363784)
- [Paclitaxel co-treated with the compound] results in decreased expression of MYC mRNA (PMID 29309887)
- SIRT1 protein affects the reaction [the compound affects the expression of NAMPT mRNA] (PMID 23315983)
- the compound inhibits the reaction [benzyloxycarbonylleucyl-leucyl-leucine aldehyde results in increased expression of NFE2L1 protein] (PMID 33838154)
- the compound inhibits the reaction [2-tert-butylhydroquinone results in increased stability of and affects the localization of NFE2L2 protein] (PMID 23707609)
- the compound inhibits the reaction [benzyloxycarbonylleucyl-leucyl-leucine aldehyde results in increased expression of NFE2L2 protein] (PMID 33838154)
- [Paclitaxel co-treated with the compound] results in decreased expression of NFKB1 mRNA (PMID 29309887)
- [Paclitaxel co-treated with the compound] results in decreased expression of NFKB2 mRNA (PMID 29309887)
- the compound results in decreased phosphorylation of and results in decreased degradation of NFKBIA protein (PMID 21054339)
- [Paclitaxel co-treated with the compound] results in decreased expression of NOD1 mRNA (PMID 29309887)
- Orotic Acid inhibits the reaction [the compound results in increased phosphorylation of NOS3 protein] (PMID 25601987)
- [Orotic Acid inhibits the reaction [the compound results in increased phosphorylation of NOS3 protein]] which results in decreased abundance of Nitric Oxide (PMID 25601987)
- the compound inhibits the reaction [9,10-Dimethyl-1,2-benzanthracene results in increased expression of and results in increased activity of NQO1 protein] (PMID 25697376)
- the compound inhibits the reaction [9,10-Dimethyl-1,2-benzanthracene results in increased expression of NQO1 mRNA] (PMID 25697376)
- the compound binds to and results in increased activity of NR1I2 protein (PMID 33049310)
- [Paclitaxel co-treated with the compound] results in decreased expression of NRAS mRNA (PMID 29309887)
- the compound inhibits the reaction [9,10-Dimethyl-1,2-benzanthracene results in increased expression of OGG1 mRNA] (PMID 25697376)
- [epothilone A co-treated with the compound] results in increased expression of PARP1 mRNA (PMID 29117515)
- plantamajoside promotes the reaction [the compound results in increased cleavage of PARP1 protein] (PMID 35350904)
- Sodium Salicylate promotes the reaction [the compound results in increased expression of PARP1 mRNA] (PMID 29117515)
- triciribine promotes the reaction [[epothilone A co-treated with the compound] results in increased expression of PARP1 mRNA] (PMID 29117515)
- the compound results in decreased phosphorylation of and results in increased activity of PDHA1 protein (PMID 28576465)
- [the compound co-treated with Pioglitazone] results in decreased expression of PIK3C3 mRNA (PMID 32589349)
- [the compound co-treated with Pioglitazone] results in decreased expression of PIK3CA mRNA (PMID 32589349)
- [the compound co-treated with Pioglitazone] results in decreased expression of PIK3CB mRNA (PMID 32589349)
- [the compound co-treated with Pioglitazone] results in decreased expression of PIK3CG mRNA (PMID 32589349)
- the compound inhibits the reaction [Oleic Acid results in decreased expression of PINK1 protein] (PMID 36592823)
- [the compound co-treated with Pioglitazone] results in decreased expression of PLD1 mRNA (PMID 32589349)
- the compound inhibits the reaction [[cyhalothrin co-treated with Oleic Acid] results in increased expression of PPARG protein] (PMID 36529352)
- PRKAA1 protein affects the reaction [the compound results in increased expression of PPARGC1A mRNA] (PMID 16380484)
- the compound inhibits the reaction [Aluminum Hydroxide results in decreased expression of PPP1CA protein] (PMID 39275926)
- [Paclitaxel co-treated with the compound] results in increased expression of PRDM1 mRNA (PMID 29309887)
- the compound inhibits the reaction [2-chloroethyl ethyl sulfide results in decreased phosphorylation of PRKAA1 protein] (PMID 37481222)
- the compound inhibits the reaction [Glucose results in decreased phosphorylation of and results in decreased activity of PRKAA1 protein] (PMID 16873680)
- the compound results in increased phosphorylation of and results in increased activity of PRKAA1 protein (PMID 16873680)
- Orotic Acid inhibits the reaction [the compound results in increased phosphorylation of PRKAA1 protein] (PMID 25601987)
- PRKAA1 protein affects the reaction [the compound inhibits the reaction [Glucose deficiency results in increased chemical synthesis of Reactive Oxygen Species]] (PMID 16380484)
- PRKAA1 protein affects the reaction [the compound results in decreased expression of RELA protein] (PMID 21054339)
- PRKAA1 protein affects the reaction [the compound results in increased expression of SOD2 mRNA] (PMID 16380484)
- PRKAA1 protein affects the susceptibility to the compound (PMID 16380484)
- STK11 affects the reaction [the compound results in increased phosphorylation of PRKAA1 protein] (PMID 36639407)
- the compound inhibits the reaction [2-chloroethyl ethyl sulfide results in decreased phosphorylation of PRKAA2 protein] (PMID 37481222)
- the compound results in increased phosphorylation of and results in increased activity of PRKAA2 protein (PMID 16873680)
- STK11 affects the reaction [the compound results in increased phosphorylation of PRKAA2 protein] (PMID 36639407)
- [the compound co-treated with Pioglitazone] results in decreased expression of PRKCA mRNA (PMID 32589349)
- the compound inhibits the reaction [Tetradecanoylphorbol Acetate results in increased phosphorylation of PRKCA protein] (PMID 20590612)
- the compound inhibits the reaction [Oleic Acid results in decreased expression of PRKN protein] (PMID 36592823)
- the compound results in decreased expression of and affects the localization of RELA protein (PMID 21054339)
- [Paclitaxel co-treated with the compound] results in decreased expression of RELA mRNA (PMID 29309887)
- [the compound co-treated with Pioglitazone] results in decreased expression of RICTOR mRNA (PMID 32589349)
- necrostatin-1 inhibits the reaction [[Simvastatin co-treated with the compound] promotes the reaction [RIPK3 protein binds to RIPK1 protein]] (PMID 25412314)
- RIPK3 protein affects the reaction [necrostatin-1 inhibits the reaction [[Simvastatin co-treated with the compound] promotes the reaction [RIPK3 protein binds to RIPK1 protein]]] (PMID 25412314)
- [Simvastatin co-treated with the compound] promotes the reaction [RIPK3 protein binds to RIPK1 protein] (PMID 25412314)
- [Simvastatin co-treated with the compound] results in increased expression of RIPK1 protein (PMID 25412314)
- [Paclitaxel co-treated with the compound] results in decreased expression of RIPK2 mRNA (PMID 29309887)
- [the compound co-treated with Pioglitazone] results in increased expression of RPS6KA2 mRNA (PMID 32589349)
- [the compound co-treated with Pioglitazone] results in decreased expression of RPS6KA5 mRNA (PMID 32589349)
- the compound inhibits the reaction [cyanoginosin LR results in increased phosphorylation of RPS6KB1 protein] (PMID 34432352)
- [Paclitaxel co-treated with the compound] results in decreased expression of RPS6KB1 mRNA (PMID 29309887)
- [the compound co-treated with caffeic acid] results in decreased expression of SCD1 protein (PMID 28576465)
- the compound results in increased expression of and results in increased activity of SIRT3 protein (PMID 33147367)
- the compound inhibits the reaction [Rosiglitazone results in increased expression of and results in increased activity of SLC15A1 protein] (PMID 22108913)
- the compound results in decreased activity of and results in decreased expression of SLC15A1 protein (PMID 22108913)
- Amprolium inhibits the reaction [SLC19A3 protein results in increased uptake of the compound] (PMID 26528626)
- Chloroquine inhibits the reaction [SLC19A3 protein results in increased uptake of the compound] (PMID 26528626)
- Famotidine inhibits the reaction [SLC19A3 protein results in increased uptake of the compound] (PMID 26528626)
- the compound inhibits the reaction [SLC19A3 protein results in increased uptake of the compound] (PMID 26528626)
- the compound inhibits the reaction [SLC19A3 protein results in increased uptake of Thiamine] (PMID 26528626)
- Phenformin inhibits the reaction [SLC19A3 protein results in increased uptake of the compound] (PMID 26528626)
- SLC19A3 protein results in increased uptake of the compound (PMID 26528626)
- Verapamil inhibits the reaction [SLC19A3 protein results in increased uptake of the compound] (PMID 26528626)
- Imipramine inhibits the reaction [SLC22A1 protein results in increased uptake of the compound] (PMID 25106415)
- the compound inhibits the reaction [SLC22A1 protein results in increased uptake of 1-Methyl-4-phenylpyridinium] (PMID 16141367)
- nuciferine inhibits the reaction [SLC22A1 protein results in increased uptake of the compound] (PMID 30294927)
- SLC22A1 protein results in increased susceptibility to the compound (PMID 20956498)
- SLC22A1 protein results in increased uptake of the compound (PMID 25106415, 30294927)
- Bisoprolol inhibits the reaction [SLC22A2 protein results in increased uptake of the compound] (PMID 19740083)
- Carvedilol inhibits the reaction [SLC22A2 protein results in increased uptake of the compound] (PMID 19740083)
- the compound inhibits the reaction [SLC22A2 protein results in increased uptake of 1-Methyl-4-phenylpyridinium] (PMID 16141367)
- Metoprolol inhibits the reaction [SLC22A2 protein results in increased uptake of the compound] (PMID 19740083)
- Ondansetron inhibits the reaction [SLC22A2 protein results in increased uptake of the compound] (PMID 24001450)
- Phenoxybenzamine inhibits the reaction [SLC22A2 protein affects the transport of the compound] (PMID 18728938)
- Propranolol inhibits the reaction [SLC22A2 protein results in increased uptake of the compound] (PMID 19740083)
- SLC22A2 protein affects the transport of the compound (PMID 18728938)
- SLC22A2 protein mutant form results in decreased transport of the compound (PMID 18728938)
- SLC22A2 protein results in increased uptake of the compound (PMID 19740083, 24001450, 32305507)
- Carvedilol inhibits the reaction [SLC22A3 protein results in increased uptake of the compound] (PMID 21697722)
- Cimetidine inhibits the reaction [SLC22A3 protein results in increased uptake of the compound] (PMID 21697722)
- Imipramine inhibits the reaction [SLC22A3 protein results in increased uptake of the compound] (PMID 21697722)
- the compound inhibits the reaction [SLC22A3 protein results in increased uptake of 1-Methyl-4-phenylpyridinium] (PMID 16141367)
- SLC22A3 protein results in increased uptake of the compound (PMID 21697722)
- Verapamil inhibits the reaction [SLC22A3 protein results in increased uptake of the compound] (PMID 21697722)
- the compound inhibits the reaction [SLC22A4 protein results in increased abundance of Doxorubicin] (PMID 37453608, 38364893)
- the compound inhibits the reaction [SLC22A5 protein results in increased abundance of Doxorubicin] (PMID 37453608, 38364893)
- the compound inhibits the reaction [SLC29A4 protein results in increased abundance of Doxorubicin] (PMID 37453608)
- SLC2A2 intron SNP results in increased susceptibility to the compound (PMID 27500523)
- the compound affects the reaction [Testosterone results in decreased expression of SLC2A4] (PMID 19328476)
- Cadmium inhibits the reaction [SLC47A1 protein results in increased uptake of the compound] (PMID 27871888)
- the compound inhibits the reaction [SLC47A1 protein results in increased uptake of 1-Methyl-4-phenylpyridinium] (PMID 22419765)
- nuciferine inhibits the reaction [SLC47A1 protein results in increased uptake of the compound] (PMID 30294927)
- Ondansetron inhibits the reaction [SLC47A1 protein results in increased uptake of the compound] (PMID 24001450)
- Pyrimethamine inhibits the reaction [SLC47A1 protein results in increased uptake of the compound] (PMID 22419765)
- SLC47A1 protein polymorphism results in decreased uptake of the compound (PMID 19172157)
- SLC47A1 protein results in increased uptake of the compound (PMID 19172157, 22419765, 24001450)
- Cadmium inhibits the reaction [SLC47A2 protein results in increased uptake of the compound] (PMID 27871888)
- the compound inhibits the reaction [SLC47A2 protein results in increased uptake of 1-Methyl-4-phenylpyridinium] (PMID 22419765)
- Ondansetron inhibits the reaction [SLC47A2 protein results in increased uptake of the compound] (PMID 24001450)
- SLC47A2 protein results in increased uptake of the compound (PMID 22419765, 24001450, 27871888)
- [nickel chloride co-treated with the compound] results in increased expression of SP1 protein (PMID 38050843)
- Chloroquine inhibits the reaction [[Simvastatin co-treated with the compound] results in decreased expression of SQSTM1 protein] (PMID 25412314)
- Hydroxychloroquine inhibits the reaction [the compound inhibits the reaction [Galactose results in increased expression of SQSTM1 protein]] (PMID 29426000)
- the compound inhibits the reaction [Galactose results in increased expression of SQSTM1 protein] (PMID 29426000)
- the compound inhibits the reaction [Oleic Acid results in increased expression of SQSTM1 protein] (PMID 36592823)
- plantamajoside promotes the reaction [the compound results in decreased expression of SQSTM1 protein] (PMID 35350904)
- [Simvastatin co-treated with the compound] results in decreased expression of SQSTM1 protein (PMID 25412314)
- [the compound co-treated with caffeic acid] results in decreased expression of SREBF1 protein (PMID 28576465)
- the compound inhibits the reaction [[cyhalothrin co-treated with Oleic Acid] results in increased expression of SREBF1 protein] (PMID 36529352)
- the compound inhibits the reaction [Tetradecanoylphorbol Acetate results in increased cleavage of SREBF2 protein] (PMID 29499335)
- the compound inhibits the reaction [2-chloroethyl ethyl sulfide results in decreased phosphorylation of STK11 protein] (PMID 37481222)
- the compound inhibits the reaction [Dexamethasone results in increased expression of TDO2 mRNA] (PMID 25110054)
- the compound inhibits the reaction [Dexamethasone results in increased expression of TDO2 protein] (PMID 25110054)
- [the compound co-treated with Pioglitazone] results in increased expression of TELO2 mRNA (PMID 32589349)
- [Paclitaxel co-treated with the compound] results in increased expression of TLR1 mRNA (PMID 29309887)
- [Paclitaxel co-treated with the compound] results in increased expression of TLR2 mRNA (PMID 29309887)
- [Paclitaxel co-treated with the compound] results in increased expression of TLR3 mRNA (PMID 29309887)
- [Paclitaxel co-treated with the compound] results in decreased expression of TLR4 mRNA (PMID 29309887)
- [Paclitaxel co-treated with the compound] results in increased expression of TLR5 mRNA (PMID 29309887)
- [Paclitaxel co-treated with the compound] results in increased expression of TLR6 mRNA (PMID 29309887)
- [Paclitaxel co-treated with the compound] results in increased expression of TLR7 mRNA (PMID 29309887)
- [Paclitaxel co-treated with the compound] results in increased expression of TLR8 mRNA (PMID 29309887)
- [Paclitaxel co-treated with the compound] results in decreased expression of TNF mRNA (PMID 29309887)
- [Paclitaxel co-treated with the compound] results in decreased expression of TNFRSF10A mRNA (PMID 29309887)
- [Paclitaxel co-treated with the compound] results in decreased expression of TNFRSF10B mRNA (PMID 29309887)
- [Paclitaxel co-treated with the compound] results in decreased expression of TNFRSF1A mRNA (PMID 29309887)
- [Paclitaxel co-treated with the compound] results in decreased expression of TNFRSF21 mRNA (PMID 29309887)
- [Paclitaxel co-treated with the compound] results in increased expression of TNFRSF25 mRNA (PMID 29309887)
- [Paclitaxel co-treated with the compound] results in decreased expression of TNFRSF9 mRNA (PMID 29309887)
- [Hydrogen Peroxide co-treated with the compound] results in decreased expression of TP53 protein (PMID 29185360)
- [the compound co-treated with NVP-BKM120] results in increased expression of TP53 mRNA (PMID 38479708)
- [the compound co-treated with NVP-BKM120] results in increased expression of TP53 protein (PMID 38479708)
- [Paclitaxel co-treated with the compound] results in decreased expression of TRADD mRNA (PMID 29309887)
- [Paclitaxel co-treated with the compound] results in decreased expression of TRAF2 mRNA (PMID 29309887)

Compound: Metformin (MeSH D008687)
